Regulon: RbsR regulon
Species: Thermotoga maritima MSB8
Database: RegPrecise 3
Biological process: Ribose utilization
Effector: Ribose
Regulator family: LacI
Regulator locus tag: TM0949
Regulog: RbsR - Thermotogales
Regulator type: Transcription factor
Regulation mode: repressor
Size: 12 genes in 1 operons
Method: comparative genomics reconstruction; positions are relative to the first gene's start codon

Regulated operons:
Operon rbsK-rbsD-rbsB-TM0957-rbsA-rbsC-tktA-tktB-drlK-darA-TM0950-rbsR
  Sites: TTGTGAAAACGATTTCGAAA at -46 (score 6.5); TTTCGAAAACGATTTCATCA at -34 (score 5.9)
  rbsK (TM0960): Ribokinase (EC 2.7.1.15)
  rbsD (TM0959): D-ribose pyranase (D-ribose mutarotase) (EC 5.5.1.n1)
  rbsB (TM0958): Ribose ABC transport system, periplasmic ribose-binding protein RbsB (TC 3.A.1.2.1)
  TM0957: hypothetical protein
  rbsA (TM0956): Ribose ABC transport system, ATP-binding protein RbsA (TC 3.A.1.2.1)
  rbsC (TM0955): Ribose ABC transport system, permease protein RbsC (TC 3.A.1.2.1)
  tktA (TM0954): transketolase, N-terminal subunit
  tktB (TM0953): transketolase, C-terminal subunit
  drlK (TM0952): Predicted D-ribulose kinase, FGGY family
  darA (TM0951): Predicted D-arabinose isomerase
  TM0950: hypothetical protein
  rbsR (TM0949): Predicted regulator of ribose utilization, LacI family
